Relations of Homo sapiens 15-cis-phytoene in HumanCyc, through Pathway Commons
These relations were computed from reaction records, so a cited paper may support only one of the underlying steps.

15-cis-phytoene is produced from (1R,2R,3R)-prephytoene diphosphate(3-); 2-trans,6-trans,10-trans-geranylgeranyl diphosphate(3-).